A drug

Properties
Formula: C110H106N12O33(C2H4O)n(C2H4O)n(C2H4O)n(C2H4O)n

Efficacy
Antineoplastic, Topoisomerase I inhibitor

Targets
TOP1
HIF1A

Pathways of the targets
HIF-1 signaling pathway (hsa04066)
Pathways in cancer (hsa05200)

Class
Antineoplastic
DG01529  Topoisomerase inhibitor
DG01526  Topoisomerase I inhibitor

This drug is Firtecan pegol (USAN/INN).
KEGG drug D10464

Classification
Drug groups > Antineoplastic > DG01529  Topoisomerase inhibitor > DG01526  Topoisomerase I inhibitor
Target-based classification of drugs > Enzymes > Isomerases (EC5) > DNA topoisomerase > TOP1
Target-based classification of drugs > Not elsewhere classified > Genetic information processing > Transcription factor > HIF1A

Cross-references
CAS: 946062-05-1
PubChem: 172232557
